Organism: Bacillus cereus (strain G9842)

Sub-pathway: dimethylallyl diphosphate from (2E)-4-hydroxy-3-methylbutenyl diphosphate
Step 1 of 1: 4-hydroxy-3-methylbut-2-enyl diphosphate reductase, gene ispH (BCG9842_B0831), UniProt B7IYD9, EC 1.17.7.4
  isopentenyl diphosphate + 2 oxidized [2Fe-2S]-[ferredoxin] + H2O = (2E)-4-hydroxy-3-methylbut-2-enyl diphosphate + 2 reduced [2Fe-2S]-[ferredoxin] + 2 H(+) [RHEA:24488]
  dimethylallyl diphosphate + 2 oxidized [2Fe-2S]-[ferredoxin] + H2O = (2E)-4-hydroxy-3-methylbut-2-enyl diphosphate + 2 reduced [2Fe-2S]-[ferredoxin] + 2 H(+) [RHEA:24825]
  Cofactors: [4Fe-4S] cluster
  Evidence for the pathway: by sequence model

Pathway: dimethylallyl diphosphate biosynthesis (isoprenoid biosynthesis) in Bacillus cereus (strain G9842).
